The role of BMP4 in regulating hyperandrogenism development
The BMP4-Smad signaling pathway regulates hyperandrogenism development in a female mouse model. Yang Liu, et al. J Biol Chem. 2017 Jul 14;292(28):11740-11750. PMC5512069, F8

Model of the role of BMP4 in regulating hyperandrogenism development. Normal BMP4 inhibited the androgen and promoted estrogen synthesis via Smad signaling in ovary. Under androgen excess, ovarian BMP4 expression was suppressed by activated AR. The negative regulation of androgen synthesis was then relieved as a result of down-regulated BMP4, leading to a further increase of androgen level. Accordingly, hyperandrogenism eventually developed.

Text mining of the figure suggests these Homo sapiens genes: BMP4, AR, SMAD5, SMAD1, SMAD4, CYP17A1, CYP19A1
